Organism: Homo sapiens

Receptors in cell-cell communication lists:
1. CYSLTR1 (Cysteinyl leukotriene receptor 1): listed by CellPhoneDB v5; Signaling by Lipoxin/Leukotriene; ligand-receptor
2. FPR2 (N-formyl peptide receptor 2): listed by CellPhoneDB v5; Signaling by Lipoxin/Leukotriene; ligand-receptor

Ligand: LipoxinA4 (made or released through ALOX5+ALOX5AP+LTC4S)